Biotin biosynthesis in Shewanella baltica (strain OS185)

Class: Cofactor biosynthesis

Sub-pathway: biotin from 7,8-diaminononanoate
Step 2 of 2: Biotin synthase, gene bioB (Shew185_1751), UniProt A6WM55, EC 2.8.1.6
  (4R,5S)-dethiobiotin + (sulfur carrier)-SH + 2 reduced [2Fe-2S]-[ferredoxin] + 2 S-adenosyl-L-methionine = (sulfur carrier)-H + biotin + 2 5'-deoxyadenosine + 2 L-methionine + 2 oxidized [2Fe-2S]-[ferredoxin] [RHEA:22060]
  Cofactors: [4Fe-4S] cluster, [2Fe-2S] cluster
  Evidence for the pathway: by sequence model
